Muc1 (MGI:MGI:97231)
Organism: Mus musculus
Type: Gene Ontology causal activity model

Other statements:
- Muc1 (located in apical plasma membrane (part of dorsal pancreatic duct of pancreas tail; part of duct epithelial cell)) [direct assay: PMID 16472605]
- Muc1 (located in apical plasma membrane (part of duct epithelial cell; part of dorsal pancreatic duct of pancreas body)) [direct assay: PMID 16472605]
- Muc1 (located in apical plasma membrane (part of duct epithelial cell; part of dorsal pancreatic duct of pancreas tail)) [direct assay: PMID 16472605]
- Muc1 (located in apical plasma membrane (part of ventral pancreatic duct; part of duct epithelial cell)) [direct assay: PMID 16472605]
- Muc1 (located in cell surface (part of mammary gland epithelium)) [direct assay: PMID 1569123]